Folate biosynthesis in Geobacillus icigianus
Subsystem of Kulyashov2020 - Genome-Scale Metabolic Model for Geobacillus icigianus (BioModels BIOMD0000001091), a genome-scale metabolic model of Geobacillus icigianus. It holds 17 reactions and 28 genes.
The model assigns no subsystems; reactions are grouped by the KEGG pathway of their KEGG reaction, so a group may be only a fragment of its pathway.

1. 5,6,7,8-tetrahydrobiopterin:NAD+ oxidoreductase (DHPRx), EC 1.5.1.34, 1.6.99.7
   Dihydrobiopterin + H+ + NADH ⇌ NAD + Tetrahydrobiopterin  (cytosol)
   Genes: KFX33941.1

2. 5,6,7,8-tetrahydrobiopterin:NADP+ oxidoreductase (HPDOAi), EC 1.5.1.34
   Dihydrobiopterin + H+ + NADPH ⇌ NADP + Tetrahydrobiopterin  (cytosol)
   Genes: KFX33941.1

3. chorismate:L-glutamine aminotransferase (ABZ1), EC 2.6.1.85
   Chorismate + L-Glutamine ⇌ ADC + L-Glutamate  (cytosol)
   Genes: EP10_14940 or EP10_14940 or EP10_14945

4. 4-amino-4-deoxychorismate pyruvate-lyase (ADCL), EC 4.1.3.38
   ADC → ABEE + H+ + Pyruvate  (cytosol)
   Genes: KFX34913.1 and EP10_14935

5. 2-amino-4-hydroxy-6-hydroxymethyl-7,8-dihydropteridine-diphosphate:4-aminobenzoate 2-amino-4-hydroxydihydropteridine-6-methenyltransferase (FOLDm), EC 2.5.1.15
   2-Amino-4-hydroxy-6-hydroxymethyl-7-8-dihydropteridinediphosphate + ABEE → Dihydropteroate + H+ + PPi  (cytosol)
   Genes: (KFX31538.1 and EP10_14930) or KFX32683.1

6. 2-amino-4-hydroxy-6-hydroxymethyl-7,8-dihydropteridine:4-aminobenzoate 2-amino-4-hydroxydihydropteridine-6-methenyltransferase (DHPSm), EC 2.5.1.15
   ABEE + 6-hydroxymethyl dihydropterin ⇌ Dihydropteroate + H2O  (cytosol)
   Genes: (KFX31538.1 and EP10_14930) or KFX32683.1

7. 7,8-dihydropteroate:L-glutamate ligase (ADP-forming) (U89), EC 6.3.2.17, 6.3.2.12
   ATP + Dihydropteroate + L-Glutamate → ADP + Dihydrofolate + H+ + Phosphate  (cytosol)
   Genes: EP10_09475 and KFX33279.1

8. dihydrofolate:NADP+ oxidoreductase (DHFOR2), EC 1.5.1.3
   Dihydrofolate + NADP ⇌ Folate + H+ + NADPH  (cytosol)
   Genes: KFX35654.1 and EP10_11265 and KFX32872.1

9. 5,6,7,8-tetrahydrofolate:NADP+ oxidoreductase (DFR1_1), EC 1.5.1.3
   NADP + Tetrahydrofolate ⇌ Dihydrofolate + H+ + NADPH  (cytosol)
   Genes: KFX35654.1 and EP10_11265 and KFX32872.1

10. Tetrahydrofolate:L-glutamate gamma-ligase (ADP-forming) (THFGLUS), EC 6.3.2.17
   ATP + L-Glutamate + Tetrahydrofolate → ADP + H+ + Phosphate + THF-L-glutamate  (cytosol)
   Genes: EP10_09475 and KFX33279.1

11. GTP 8,9-hydrolase (R00428), EC 3.5.4.16
   GTP + H2O → Formamidopyrimidine nucleoside triphosphate  (cytosol)
   Genes: EP10_12300 or (KFX35713.1 and EP10_03060)

12. formamidopyrimidine nucleoside triphosphate amidohydrolase (R05046), EC 3.5.4.16
   Formamidopyrimidine nucleoside triphosphate + H2O ⇌ 2,5-Diaminopyrimidine nucleoside triphosphate + Formate + H+  (cytosol)
   Genes: EP10_12300 or (KFX35713.1 and EP10_03060)

13. 2,5-Diaminopyrimidine nucleoside triphosphate mutase (R05048), EC 3.5.4.16
   2,5-Diaminopyrimidine nucleoside triphosphate ⇌ 2,5-Diamino-6-(5'-triphosphoryl-3',4'-trihydroxy-2'-oxopentyl)- amino-4-oxopyrimidine  (cytosol)
   Genes: EP10_12300 or (KFX35713.1 and EP10_03060)

14. 2-Amino-4-hydroxy-6-(erythro-1,2,3-trihydroxypropyl) dihydropteridine triphosphate hydrolase (R04639), EC 3.5.4.16
   2,5-Diamino-6-(5'-triphosphoryl-3',4'-trihydroxy-2'-oxopentyl)- amino-4-oxopyrimidine → 7,8-Dihydroneopterin 3'-triphosphate + H2O  (cytosol)
   Genes: EP10_12300 or (KFX35713.1 and EP10_03060)

15. 2-Amino-4-hydroxy-6-(erythro-1,2,3-trihydroxypropyl) dihydropteridine triphosphate phosphohydrolase (alkaline optimum) (PHO8), EC 3.1.3.1
   7,8-Dihydroneopterin 3'-triphosphate + 3 H2O → Dihydroneopterin + 3 H+ + 3 Phosphate  (cytosol)
   Genes: EP10_07080 and KFX34216.1 and KFX30872.1 and KFX30895.1 and KFX35360.1 and EP10_18695 and KFX34186.1 and KFX33460.1

16. 2-amino-4-hydroxy-6-(D-erythro-1,2,3-trihydroxypropyl)-7,8-dihydropteridine glycolaldehyde-lyase (DHNPA), EC 4.1.2.25
   Dihydroneopterin ⇌ 6-hydroxymethyl dihydropterin + Glycolaldehyde  (cytosol)
   Genes: KFX31537.1 and EP10_14925

17. ATP:2-amino-4-hydroxy-6-hydroxymethyl-7,8-dihydropteridine 6'-pyrophosphotransferase (HPPKm), EC 2.7.6.3
   6-hydroxymethyl dihydropterin + ATP ⇌ 2-Amino-4-hydroxy-6-hydroxymethyl-7-8-dihydropteridinediphosphate + AMP + H+  (cytosol)
   Genes: KFX31536.1 and EP10_14920